MNXR106444: 2-oxoglutarate:NADP+ 2-oxidoreductase (CoA-succinylating)

Reaction: succinyl-CoA + CO2 + NADPH = 2-oxoglutarate + NADP(+) + CoA
Mass and charge balanced.
Compounds:
- succinyl-CoA (MNXM1104774; chebi:57292), C25H35N7O19P3S, charge -5, SMILES CC(C)(COP(=O)([O-])OP(=O)([O-])OC[C@H]1O[C@@H](N2C=NC3=C2N=CN=C3N)[C@H](O)[C@@H]1OP(=O)([O-])[O-])[C@@H](O)C(=O)NCCC(=O)NCCSC(=O)CCC(=O)[O-]
- CO2 (MNXM13; chebi:16526), CO2, charge 0, SMILES O=C=O
- NADPH (MNXM738702; chebi:57783), C21H26N7O17P3, charge -4, SMILES NC(=O)C1=CN([C@@H]2O[C@H](COP(=O)([O-])OP(=O)([O-])OC[C@H]3O[C@@H](N4C=NC5=C4N=CN=C5N)[C@H](OP(=O)([O-])[O-])[C@@H]3O)[C@@H](O)[C@H]2O)C=CC1
- 2-oxoglutarate (MNXM1368744; chebi:16810), C5H4O5, charge -2, SMILES O=C([O-])CCC(=O)C(=O)[O-]
- NADP(+) (MNXM5; chebi:58349), C21H25N7O17P3, charge -3, SMILES NC(=O)C1=CC=C[N+]([C@@H]2O[C@H](COP(=O)([O-])OP(=O)([O-])OC[C@H]3O[C@@H](N4C=NC5=C4N=CN=C5N)[C@H](OP(=O)([O-])[O-])[C@@H]3O)[C@@H](O)[C@H]2O)=C1
- CoA (MNXM727276; chebi:57287), C21H32N7O16P3S, charge -4, SMILES CC(C)(COP(=O)([O-])OP(=O)([O-])OC[C@H]1O[C@@H](N2C=NC3=C2N=CN=C3N)[C@H](O)[C@@H]1OP(=O)([O-])[O-])[C@@H](O)C(=O)NCCC(=O)NCCS
EC numbers: 1.2.1.52 (Deleted entry); 1.2.4.2 (oxoglutarate dehydrogenase (succinyl-transferring))

The same reaction in each source database:
- KEGG R00265 (2-oxoglutarate:NADP+ 2-oxidoreductase (CoA-succinylating)): 2-Oxoglutarate + CoA + NADP+ <=> Succinyl-CoA + CO2 + NADPH + H+
- MetaCyc OXOGLUTARATE-DEHYDROGENASE-NADP+-RXN: 2-oxoglutarate + coenzyme A + NADP+ = succinyl-CoA + CO2 + NADPH
- Rhea 21400: 2-oxoglutarate + CoA + NADP(+) = CO2 + succinyl-CoA + NADPH
- Rhea 21401: 2-oxoglutarate + CoA + NADP(+) => CO2 + succinyl-CoA + NADPH
- Rhea 21402: 2-oxoglutarate + CoA + NADP(+) <= CO2 + succinyl-CoA + NADPH
- Rhea 21403: 2-oxoglutarate + CoA + NADP(+) <=> CO2 + succinyl-CoA + NADPH
- SABIO-RK 770: NADP+ + Coenzyme A + 2-Oxoglutarate = H+ + NADPH + CO2 + Succinyl-CoA
- ModelSEED rxn00197 (2-oxoglutarate:NADP+ 2-oxidoreductase (CoA-succinylating); 2-Oxoglutarate:NADP+ 2-oxidoreductase (CoA-succinylating); R00265; oxoglutarate dehydrogenase (NADP); oxoglutarate dehydrogenase (NADP+)): NADP + CoA + 2-Oxoglutarate = NADPH + CO2 + Succinyl-CoA
